myo-inositol degradation I

Source: MetaCyc pathway diagram

Processes:
1. NAD+ + myo-inositol <=> NADH + scyllo-inosose + H+
   catalysed by: IolG; IolG (inhibited by 1-keto-D-chiro-inositol)
2. scyllo-inosose => 3D-(3,5/4)-trihydroxycyclohexane-1,2-dione + H2O
   catalysed by: IolE (needs or is activated by Co2+, Mn2+); IolE (needs or is activated by Co2+, glutathione)
3. 3D-(3,5/4)-trihydroxycyclohexane-1,2-dione + H2O => 5-deoxy-D-glucuronate + H+
   catalysed by: IolD
4. 5-deoxy-D-glucuronate => 5-dehydro-2-deoxy-D-gluconate
   catalysed by: IolB
5. 5-dehydro-2-deoxy-D-gluconate + ATP => H+ + ADP + 5-dehydro-2-deoxy-D-gluconate 6-phosphate
   catalysed by: 5-dehydro-2-deoxygluconokinase; IolC
6. 5-dehydro-2-deoxy-D-gluconate 6-phosphate => DHAP + 3-oxopropanoate
   catalysed by: IolJ; 5-dehydro-2-deoxyphosphogluconate aldolase
7. 3-oxopropanoate + coenzyme A + NAD+ => acetyl-CoA + NADH + CO2
   catalysed by: MmsA; malonate semialdehyde dehydrogenase; malonate semialdehyde dehydrogenase (inhibited by NADH [mitochondrion]); malonate semialdehyde dehydrogenase (CoA-acylating); malonate-semialdehyde dehydrogenase

Identifier: P562-PWY
